Pip5k1c, phosphatidylinositol-4-phosphate 5-kinase, type 1 gamma (Mus musculus)

Lipid-related gene in the LIPID MAPS Proteome Database (LMP001317). Gene ID 18717. UniProt O70161.

Synonyms: AI115456; AI835305; Pip5kIgamma
Map Location: 10 C1 10
Biophysicochemical Properties: Kinetic parameters: KM=37 uM for PtdIns(4)P; KM=39 uM for ATP;
Catalytic Activity: ATP + 1-phosphatidyl-1D-myo-inositol 4- phosphate = ADP + 1-phosphatidyl-1D-myo-inositol 4,5-bisphosphate.
Disruption Phenotype: According to some authors, mutants die within hours after birth and are unable to feed after birth (PubMed:15386003). According to another report, mutants are embryonically lethal at organogenesis stage, and display cardiovascular and neuronal defects (PubMed:15386003). PIP5K1C and PIP5K1B double mutant mice die within minutes after birth. PIP5K1C and PIP5K1A double mutant mice are embryonic lethal. Bone marrow- derived macrophages are defective in phagocytosis, attachment to IgG-opsonized particles and Fc-gamma-R clustering, and display highly polymerized actin cytoskeleton. Neurons display defects in synaptic transmission due to defects in synaptic vesicle trafficking at different levels. T-cells mutant for isoform 1 display increase adhesion and polarization. {ECO:0000269 PubMed:15386003, ECO:0000269 PubMed:17609388, ECO:0000269 PubMed:19153220, ECO:0000269 PubMed:20622009, ECO:0000269 PubMed:20855869}.
Enzyme Regulation: Activated by phosphatidic acid. {ECO:0000269 PubMed:9535851}.
Function: Catalyzes the phosphorylation of phosphatidylinositol 4- phosphate (PtdIns4P) to form phosphatidylinositol 4,5-bisphosphate (PtdIns(4,5)P2). PtdIns(4,5)P2 is involved in a variety of cellular processes and is the substrate to form phosphatidylinositol 3,4,5-trisphosphate (PtdIns(3,4,5)P3), another second messenger. The majority of PtdIns(4,5)P2 is thought to occur via type I phosphatidylinositol 4-phosphate 5-kinases given the abundance of PtdIns4P. Participates in a variety of cellular processes such as vesicle mediated transport, cell adhesion, cell polarization and cell migration. Together with PIP5K1A is required for phagocytosis, but they regulate different types of actin remodeling at sequential steps. Promotes particle attachment by generating the pool of PtdIns(4,5)P2 that induces controlled actin depolymerization to facilitate Fc-gamma-R clustering. Mediates RAC1-dependent reorganization of actin filaments. Required for synaptic vesicle transport. Controls the plasma membrane pool of PtdIns(4,5)P2 implicated in synaptic vesicle endocytosis and exocytosis. Plays a role in endocytosis mediated by clathrin and AP-2 (adaptor protein complex 2). Required for clathrin-coated pits assembly at the synapse. Participates in cell junction assembly. Modulates adherens junctions formation by facilitating CDH1 trafficking. Required for focal adhesion dynamics. Modulates the targeting of talins (TLN1 and TLN2) to the plasma membrane and their efficient assembly into focal adhesions. Regulates the interaction between talins (TLN1 and TLN2) and beta-integrins. Required for uropodium formation and retraction of the cell rear during directed migration. Has a role in growth factor- stimulated directional cell migration and adhesion. Required for talin assembly into nascent adhesions forming at the leading edge toward the direction of the growth factor. Negative regulator of T-cell activation and adhesion. Negatively regulates integrin alpha-L/beta-2 (LFA-1) polarization and adhesion induced by T-cell receptor. Together with PIP5K1A have a role during embryogenesis and together with PIP5K1B may have a role immediately after birth. {ECO:0000269 PubMed:12422220, ECO:0000269 PubMed:15386003, ECO:0000269 PubMed:16707488, ECO:0000269 PubMed:17609388, ECO:0000269 PubMed:17635937, ECO:0000269 PubMed:17928408, ECO:0000269 PubMed:19153220, ECO:0000269 PubMed:20622009, ECO:0000269 PubMed:20855869, ECO:0000269 PubMed:9535851}.
Ptm: Acetylation at Lys-265 and Lys-268 seems to decrease lipid kinase activity. Deacetylation of these sites by SIRT1 positively regulates the exocytosis of TSH-containing granules from pituitary cells (By similarity). {ECO:0000250}.
Ptm: Phosphorylation on Ser-645 negatively regulates binding to TLN2 and is strongly stimulated in mitosis. Phosphorylation on Tyr-644 is necessary for targeting to focal adhesions. Phosphorylation on Ser-645 and Tyr-644 are mutually exclusive. Phosphorylated by SYK and CSK. Tyrosine phosphorylation is enhanced by PTK2 signaling. Phosphorylated at Tyr-634 upon EGF stimulation. Some studies suggest that phosphorylation on Tyr-644 enhances binding to tailins (TLN1 and TLN2); others that phosphorylation at Tyr-644 does not directly enhance binding to tailins (TLN1 and TLN2) but may act indirectly by inhibiting phosphorylation at Ser-645. {ECO:0000269 PubMed:12422220, ECO:0000269 PubMed:14691141, ECO:0000269 PubMed:16707488, ECO:0000269 PubMed:17635937, ECO:0000269 PubMed:19153220}.
Similarity: Contains 1 PIPK domain. {ECO:0000255 PROSITE- ProRule:PRU00781}.
Subcellular Location: Cell membrane; Peripheral membrane protein; Cytoplasmic side. Endomembrane system. Cytoplasm. Cell junction, focal adhesion. Cell junction, adherens junction. Cell projection, ruffle membrane. Cell projection, phagocytic cup. Cell projection, uropodium. Note=During directional migration isoform 1 localized at the uropodium, and isoform 3 localized all along cell membrane including the uropodium and the leading edge.
Subunit: Isoform 1 interacts with TLN1. Interacts with TLN2; interaction stimulates lipid kinase activity. May compete with beta-integrins for the same binding site on TLN1 and TLN2. Interacts with ARF6 (By similarity). Interacts with AP2B1. Isoform 1 interacts with AP2M1; phosphorylation of PIP5K1C by CSK disrupts the interaction; clathrin competes with PIP5K1C. Interacts with CDH1 (By similarity). Interacts with CSK. Interacts with PLCG1; interaction is abolished upon EGF stimulation. {ECO:0000250, ECO:0000269 PubMed:12422220, ECO:0000269 PubMed:14691141, ECO:0000269 PubMed:15623515, ECO:0000269 PubMed:16707488, ECO:0000269 PubMed:17635937, ECO:0000269 PubMed:19287005}.
Tissue Specificity: High expression in brain. Also detected in lung, thymus, heart, testicle, kidney and embryo. Highly expressed in forebrain, in particular in cerebellum, hippocampus and cerebral cortex. {ECO:0000269 PubMed:14741049, ECO:0000269 PubMed:20622009, ECO:0000269 PubMed:9535851}.
KEGG pathways: Endocytosis; Fc gamma R-mediated phagocytosis; Focal adhesion; Inositol phosphate metabolism; Inositol phosphate metabolism, PI=> PIP2 => Ins(1,4,5)P3 => Ins(1,3,4,5)P4; Metabolic pathways; Phosphatidylinositol signaling system; Regulation of actin cytoskeleton
BioCyc pathways: 3-phosphoinositide biosynthesis; D-myo-inositol (1,4,5)-trisphosphate biosynthesis; metabolism
Reactome pathways: Axon guidance; Developmental Biology; Metabolism; Metabolism of lipids and lipoproteins; Phospholipid metabolism; PI Metabolism; SEMA3A-Plexin repulsion signaling by inhibiting Integrin adhesion; Semaphorin interactions; Synthesis of PIPs at the plasma membrane
GO function: 1-phosphatidylinositol-4-phosphate 5-kinase activity (IDA); ATP binding (IEA); talin binding (IDA)
GO process: axonogenesis (IDA); chemotaxis (IEA); cytoskeletal anchoring at plasma membrane (IMP); exocytosis (IEA); phagocytosis (IEA); phosphatidylinositol metabolic process (IDA); phosphatidylinositol phosphorylation (IDA); platelet aggregation (IMP)
GO component: cell junction (IEA); cell projection (IEA); cytoplasm (IEA); plasma membrane (IEA)
Domains: Phosphatidylinositol-4-phosphate 5-kinase; Phosphatidylinositol-4-phosphate 5-kinase, C-terminal; Phosphatidylinositol-4-phosphate 5-kinase, N-terminal domain; Phosphatidylinositol-4-phosphate 5-kinase, core; Phosphatidylinositol-4-phosphate 5-kinase, core, subgroup